MNXR207286: reaction in the MetaNetX namespace

Reaction: hydrogencarbonate [side 1] + prostaglandin F1alpha [side 2] + S-Glutathionyl-Ethacrynic-Acid [side 1] = hydrogencarbonate [side 2] + prostaglandin F1alpha [side 1] + S-Glutathionyl-Ethacrynic-Acid [side 2]
Mass and charge balanced. Transport between compartments.
Compounds:
- hydrogencarbonate (MNXM1094693; chebi:17544), CHO3, charge -1, SMILES [H]OC(=O)[O-]
- prostaglandin F1alpha (MNXM1104805; chebi:28852), C20H36O5, charge 0, SMILES CCCCC[C@H](O)/C=C/[C@@H]1[C@@H](CCCCCCC(=O)O)[C@@H](O)C[C@H]1O
- S-Glutathionyl-Ethacrynic-Acid (MNXM1372797; vmhM:HC02201), C23H25Cl2N3O9S, charge -1, SMILES C=C(CC)C(=O)C1=C(Cl)C(Cl)=C(OCC(=O)SC[C@H](N=C([O-])CCC(N)C([O])=O)C(O)=NCC(=O)O)C=C1

The same reaction in each source database:
- VMH r2292: Bicarbonate [cytosol] + S-Glutathionyl-Ethacrynic-Acid [cytosol] + prostaglandin-f1alpha [extracellular] => Bicarbonate [extracellular] + S-Glutathionyl-Ethacrynic-Acid [extracellular] + prostaglandin-f1alpha [cytosol]
